Target: ELK1
Organism: Homo sapiens
Identifier: P19419
Protein name: ETS domain-containing protein Elk-1

Regulation collected from pathway and interaction resources:
MAPK1 (Mitogen-activated protein kinase 1) activates ELK1 [ACSN, BioGRID, CA1, CancerCellMap, Cui2007, HINT, HPRD, InnateDB, KEGG, KEGG-MEDICUS, NCI-PID, NetPath, PhosphoPoint, PhosphoSite, SIGNOR, SPIKE, Sparser, Wang, dbPTM, iPTMnet, phosphoELM; PMID 11274345, 12697810, 15187187, 15547943, 16393692, 17052211, 17255949, 19541618, 19565474, 20506250, 12551925, 21655091, 9130707, 8477450, 9501095, 8586671, 10644696, 11279280, 11532856, 11857080, 12220533, 12594221, 12788955, 14557262, 15655247, 15967991, 16291755, 20371703, 34497368, 8846788, 8208531, 8386592, 11145955, 11309409, 12665513, 12947314, 15782123, 7889942, 8262053, 8548291, 8887554, 10716983, 15014501, 18334532, 8007980, 9927426, 17145710, 9763608, 10637505, 19690332]
MAPK3 (Mitogen-activated protein kinase 3) activates ELK1 [ACSN, BEL-Large-Corpus, CancerCellMap, Cui2007, HINT, HPRD, InnateDB, KEGG-MEDICUS, Lit-BM-17, NCI-PID, NetPath, PhosphoNetworks, PhosphoPoint, PhosphoSite, SIGNOR, SPIKE, SignaLink3, Wang, iPTMnet, phosphoELM; PMID 11274345, 12697810, 15187187, 15547943, 16393692, 17052211, 17255949, 19541618, 19565474, 20506250, 8586671, 14499342, 15967991, 16291755, 16998585, 20371703, 29259132, 34497368, 12473660, 8208531, 11145955, 11309409, 12665513, 12947314, 15782123, 7889942, 8262053, 8548291, 8887554, 9130707, 25241761, 10716983, 15014501, 15212693, 18334532, 8007980, 8386592, 8477450, 9927426, 7618106, 15277685, 17145710, 18988627, 23331499, 7601337]
MAPK14 (Mitogen-activated protein kinase 14) activates ELK1 [ACSN, BEL-Large-Corpus, CA1, Cui2007, HPRD, KEGG, NetworKIN, PhosphoNetworks, PhosphoPoint, PhosphoSite, SIGNOR, SPIKE, SignaLink3, Wang, iPTMnet, phosphoELM; PMID 11274345, 15140942, 15187187, 16393692, 19436832, 20506250, 21614932, 8622669, 8548291, 9130707, 11145955, 11309409, 12665513, 12947314, 15782123, 17570479, 8262053, 8887554, 10637505, 11701445, 12887893, 20126313, 20727996, 23322625, 26516701, 32034306, 15212693, 9235954, 18988627, 23331499]
MAPK9 (Mitogen-activated protein kinase 9) activates ELK1 [ACSN, ELM, HINT, HPRD, InnateDB, Lit-BM-17, PhosphoNetworks, PhosphoPoint, PhosphoSite, SIGNOR, Wang, iPTMnet, phosphoELM; PMID 11274345, 16393692, 19436832, 20028971, 20506250, 26370088, 26538579, 17875713, 8654373, 8846788, 8548291, 9130707, 11145955, 11309409, 12665513, 12947314, 15782123, 8262053, 8887554]
MAPK8 (Mitogen-activated protein kinase 8) activates ELK1 [ACSN, CA1, CancerCellMap, Cui2007, ELM, HINT, HPRD, InnateDB, KEGG, Lit-BM-17, PhosphoNetworks, PhosphoPoint, SIGNOR, SignaLink3, Wang, dbPTM, iPTMnet; PMID 11274345, 16393692, 19436832, 20028971, 20506250, 8846788, 9501095, 8586671, 26370088, 26538579, 17875713, 8654373, 7651411, 23331499, 10637505, 7889942]
TAOK2 (Serine/threonine-protein kinase TAO2) activates ELK1 [HPRD, PhosphoPoint, PhosphoSite, SIGNOR, Sparser, Wang, iPTMnet, phosphoELM; PMID 12665513, 11145955, 11309409, 12947314, 15782123, 8262053, 8548291, 8887554, 9130707]
MAPK11 (Mitogen-activated protein kinase 11) activates ELK1 [ACSN, Cui2007, HPRD, PhosphoPoint, Wang; PMID 11274345, 15140942, 15187187, 16393692, 19436832, 20506250, 21614932, 9235954]
MAPK12 (Mitogen-activated protein kinase 12) activates ELK1 [ACSN, Wang; PMID 11274345, 15140942, 15187187, 16393692, 19436832, 20506250, 21614932]
MAPK13 (Mitogen-activated protein kinase 13) activates ELK1 [ACSN, Wang; PMID 11274345, 15140942, 15187187, 16393692, 19436832, 20506250, 21614932]
MAPK10 (Mitogen-activated protein kinase 10) activates ELK1 [ACSN, InnateDB, Wang; PMID 11274345, 16393692, 19436832, 20028971, 20506250, 8654373]
PRP4K (Serine/threonine-protein kinase PRP4 homolog) activates ELK1 [PhosphoSite, SIGNOR, iPTMnet, phosphoELM; PMID 10799319, 23114923, 34572320]
FBXO25 (F-box only protein 25) inhibits ELK1 [BioGRID, SIGNOR; PMID 33428929, 23940030]
MAP2K1 (Dual specificity mitogen-activated protein kinase kinase 1) activates ELK1 [Cui2007, HPRD, PhosphoPoint, Wang; PMID 10716983, 10997882]
CREBBP (Histone lysine acetyltransferase CREBBP) activates ELK1 [CA1, Cui2007, HPRD, Wang; PMID 8941362]
CUL1+RBX1+SKP1 complex inhibits ELK1 [SIGNOR; PMID 23940030]
FOS (Protein c-Fos) activates ELK1 [HPRD, Wang; PMID 7540136]
GRB2 (Growth factor receptor-bound protein 2) activates ELK1 [HPRD, Wang; PMID 8798570]
MAP2K3 (Dual specificity mitogen-activated protein kinase kinase 3) acts on ELK1 [HPRD, PhosphoPoint; PMID 10997882]
PPP3CA (Protein phosphatase 3 catalytic subunit alpha) acts on ELK1 [DEPOD; PMID 10329725]
PPP3CB (Serine/threonine-protein phosphatase 2B catalytic subunit beta isoform) acts on ELK1 [DEPOD; PMID 10329725]
PPP3CC (Serine/threonine-protein phosphatase 2B catalytic subunit gamma isoform) acts on ELK1 [DEPOD; PMID 10329725]
PRPF4 (U4/U6 small nuclear ribonucleoprotein Prp4) acts on ELK1 [PhosphoSite, Sparser, phosphoELM; PMID 10799319]
RPS6KA5 (Ribosomal protein S6 kinase alpha-5) activates ELK1 [HPRD, PhosphoSite, SIGNOR, iPTMnet, phosphoELM; PMID 11145955]
STK16 (Serine/threonine-protein kinase 16) acts on ELK1 [HPRD, PhosphoPoint; PMID 10947953]
Signalling regulators without a cited paper, each activates ELK1: EPHB2 [KEGG, Wang]; JUN [Cui2007, Wang]; PRKACA [KEGG]; PRKCA [KEGG, KEGG-MEDICUS, Wang]; PRKCB [KEGG-MEDICUS, Wang]; PRKCE, PRKCZ, RPS6KA3, SHC1, SHC2, SHC3, SOS1 [Wang]; PRKCG [KEGG-MEDICUS]
EGR1 (Early growth response protein 1) induces transcription of ELK1 [DoRothEA-A, HTRI, HTRIdb, JASPAR, RegNetwork, TFactS, TRED, DoRothEA confidence A; PMID 18061571]
HIF1A (Hypoxia-inducible factor 1-alpha) regulates transcription of ELK1 [HTRIdb; PMID 19828020]
HLX (H2.0-like homeobox protein) induces transcription of ELK1 [SIGNOR; PMID 20008130]
LMO2 (Rhombotin-2) induces transcription of ELK1 [TRRUST; PMID 22517897]
MYC (Myc proto-oncogene protein) induces transcription of ELK1 [DoRothEA-A, HTRI, HTRIdb, RegNetwork, TRED, DoRothEA confidence A; PMID 12695333]
NR3C1 (Glucocorticoid receptor) represses transcription of ELK1 [TRRUST, DoRothEA confidence D; PMID 17016446]
hsa-miR-340;hsa-miR-340* targets the mRNA of ELK1 [miRTarBase; PMID 34455918]
Phosphorylation at Ser324 by MAPK1 [NCI-PID, SIGNOR, dbPTM; PMID 7889942, 19690332]; MAPK3 [NCI-PID, PhosphoNetworks, SIGNOR; PMID 7889942]
Phosphorylation at Thr336 by MAPK3 [NCI-PID, PhosphoNetworks, SIGNOR; PMID 7889942]; MAPK1 [NCI-PID, SIGNOR, dbPTM; PMID 7889942]
Phosphorylation at Thr353 by MAPK1 [dbPTM; PMID 10637505]
Phosphorylation at Thr363 by MAPK1 [dbPTM; PMID 10637505]
Phosphorylation at Thr368 by MAPK1 [Sparser, dbPTM; PMID 10637505]
Dephosphorylation at Ser383 by PPP3CA [DEPOD; PMID 10329725]; PPP3CB [DEPOD; PMID 10329725]; PPP3CC [DEPOD; PMID 10329725]
Phosphorylation at Ser383 by MAPK1 [HPRD, KEA, NCI-PID, PhosphoNetworks, PhosphoSite, SIGNOR, Sparser, dbPTM, phosphoELM; PMID 11145955, 11309409, 12665513, 12947314, 15782123, 8262053, 8548291, 8887554, 9130707, 10716983, 15014501, 18334532, 7889942, 8007980, 8386592, 8477450, 8846788, 9927426, 10637505]; MAPK8 [HPRD, KEA, NCI-PID, PhosphoNetworks, PhosphoSite, SIGNOR, Sparser, dbPTM, phosphoELM; PMID 11145955, 11309409, 12665513, 12947314, 15782123, 8262053, 8548291, 8887554, 9130707, 10716983, 15014501, 18334532, 7889942, 8007980, 8386592, 8477450, 8846788, 9927426, 10637505]; MAPK3 [BEL-Large-Corpus, HPRD, KEA, NCI-PID, PhosphoNetworks, PhosphoSite, SIGNOR, phosphoELM; PMID 11145955, 11309409, 12665513, 12947314, 15782123, 8262053, 8548291, 8887554, 9130707, 10716983, 15014501, 15212693, 18334532, 7889942, 8007980, 8386592, 8477450, 9927426]; MAPK14 [BEL-Large-Corpus, HPRD, KEA, PhosphoNetworks, PhosphoSite, SIGNOR, phosphoELM; PMID 11145955, 11309409, 12665513, 12947314, 15782123, 17570479, 8262053, 8548291, 8887554, 9130707, 15212693, 20727996]; TAOK2 [HPRD, KEA, PhosphoSite, SIGNOR, Sparser, phosphoELM; PMID 11145955, 11309409, 12665513, 12947314, 15782123, 8262053, 8548291, 8887554, 9130707]; MAPK9 [HPRD, KEA, PhosphoNetworks, PhosphoSite, phosphoELM; PMID 11145955, 11309409, 12665513, 12947314, 15782123, 8262053, 8548291, 8887554, 9130707]; RPS6KA5 [HPRD, PhosphoSite, SIGNOR, phosphoELM; PMID 11145955]
Phosphorylation at Ser389 by MAPK3 [BEL-Large-Corpus, HPRD, KEA, NCI-PID, PhosphoNetworks, PhosphoSite, SIGNOR, phosphoELM; PMID 11145955, 8262053, 8548291, 9130707, 10716983, 15014501, 15212693, 18334532, 7889942, 8007980, 8386592, 8477450, 9927426]; MAPK1 [NCI-PID, SIGNOR, dbPTM; PMID 10716983, 15014501, 18334532, 7889942, 8007980, 8262053, 8386592, 8477450, 9927426, 10637505]; MAPK14 [BEL-Large-Corpus, HPRD, KEA, PhosphoNetworks, PhosphoSite, SIGNOR, phosphoELM; PMID 11145955, 17570479, 8262053, 8548291, 9130707, 15212693]; MAPK9 [HPRD, KEA, PhosphoNetworks, PhosphoSite, SIGNOR, phosphoELM; PMID 11145955, 8262053, 8548291, 9130707, 8846788]; MAPK8 [PhosphoNetworks, SIGNOR; PMID 7651411, 8846788]
Phosphorylation at Thr417 by PRP4K [PhosphoSite, SIGNOR, phosphoELM; PMID 10799319]; MAPK1 [dbPTM; PMID 10637505]; PRPF4 [PhosphoSite, Sparser, phosphoELM; PMID 10799319]
Phosphorylation at Ser422 by MAPK1 [NCI-PID, SIGNOR, dbPTM; PMID 7889942, 19690332]; MAPK3 [NCI-PID, PhosphoNetworks, SIGNOR; PMID 7889942]
Binding partners, no direction known: APP [HINT, InnateDB; PMID 21244100, 21832049]; BIRC2 [KEGG]; BRCA1 [HPRD, SPIKE; PMID 11313879, 16713569]; CCND1 [KEGG]; ELK1 [HINT, NetPath; PMID 10742173, 11279280, 8586671]; EPHB2 [KEGG]; ID1 [HPRD, NetPath, SPIKE, Wang; PMID 10022839]; ID2 [CancerCellMap, HPRD, NetPath, SPIKE, Wang; PMID 10022839, 11756408]; ID3 [CancerCellMap, HPRD, NetPath, SPIKE, Wang; PMID 10022839]; MAD2L2 [HINT, Lit-BM-17; PMID 17296730, 20088965]; MAPK4 [KEGG]; MAPK7 [KEGG]; MOB4 [HPRD, SPIKE; PMID 16169070]; SHB [Cui2007, Wang]; SNCA [HPRD, InnateDB; PMID 11279280]; SRF [BioGRID, Cui2007, HINT, HPRD, KEGG, Wang; PMID 9010223, 8083237, 10606656]; SUMO1 [DIP, HINT, IntAct, SPIKE; PMID 19684601, 17036045, 23395904]; TCF7 [CA1, Cui2007, Wang; PMID 1722028]; UBE2I [BioGRID, HINT, HPRD, IntAct, SPIKE; PMID 12887893, 17036045, 23395904]

Intercellular roles and location: intracellular
SIGNOR pathways: EGFR Signaling; SAPK/JNK Signaling
NetPath pathways: B cell receptor (BCR); Brain-derived neurotrophic factor (BDNF); Corticotropin-releasing hormone (CRH); Epidermal growth factor receptor (EGFR); Gastrin; Ghrelin; Inhibitor of differentiation (ID); Interleukin-2 (IL-2); Interleukin-4 (IL-4); Interleukin-5 (IL-5); Kit Receptor; Leptin; Prolactin
SignaLink pathways: Receptor tyrosine kinase